Curated chemical-gene interactions, Comparative Toxicogenomics Database
Organism: Ovis aries

Interactions in context:
- [Genistein co-treated with the compound] inhibits the reaction [ABCG2 protein results in increased transport of Nitrofurantoin] (PMID 19754918)

Compound: daidzein (MeSH C004742)
